Kinetic measurements of one enzymatic reaction
Homo sapiens: 4-trimethylammoniobutyraldehyde dehydrogenase (EC 1.2.1.47).
  forward direction; rate law Michaelis-Menten; recombinant; pH 9, 37 °C; concentration(NAD+) 0.0005 M, Km(4-Trimethylammoniobutanoate) 4.8e-06 M
Homo sapiens: 4-trimethylammoniobutyraldehyde dehydrogenase (EC 1.2.1.47), ALDH9A1 (P49189). Source: Molecular and biochemical characterization of rat gamma-trimethylaminobutyraldehyde dehydrogenase and evidence for the involvement of human aldehyde dehydrogenase 9 in carnitine biosynthesis (PMID 10702312).
  forward direction; tissue liver; rate law Michaelis-Menten; recombinant; pH 9, 37 °C; concentration(4-Trimethylammoniobutanal) 0.0001 M, Km(NAD+) 6.8e-05 M
Homo sapiens: 4-trimethylammoniobutyraldehyde dehydrogenase (EC 1.2.1.47), ALDH9A1 (P49189). Source: Kinetic and structural analysis of human ALDH9A1 (PMID 30914451).
  forward direction; rate law Michaelis-Menten; recombinant; 30 °C; concentration(NAD+) 0 to 0.001 M, concentration(4-Trimethylammoniobutanoate) 0.0001 to 0.00015 M, Vmax 9.3e-06 ± 2e-07 mol s^-1 g^-1, Km(NAD+) 3.2e-05 ± 2e-06 M
  forward direction; rate law Allosteric feedback inhibition; recombinant; 30 °C; Km(4-Trimethylammoniobutanal) 6e-06 ± 1e-06 M, concentration(4-Trimethylammoniobutanal) 0 to 0.001 M, Ki(4-Trimethylammoniobutanal) 0.0022 ± 0.00059 M, Vmax 9.8e-06 ± 4e-07 mol s^-1 g^-1, concentration(NAD+) 0.001 M
Rattus norvegicus: 4-trimethylammoniobutyraldehyde dehydrogenase (EC 1.2.1.47).
  forward direction; rate law Michaelis-Menten; pH 9, 37 °C; Km(NAD+) 2.8e-05 M, concentration(4-Trimethylammoniobutanal) 0.0001 M
  forward direction; rate law Michaelis-Menten; recombinant; pH 9, 37 °C; concentration(4-Trimethylammoniobutanal) 0.0001 M, Km(NAD+) 4.9e-05 M
  forward direction; rate law Michaelis-Menten; pH 9, 37 °C; Km(4-Trimethylammoniobutanoate) 1.4e-06 M, concentration(NAD+) 0.0005 M
Rattus norvegicus: 4-trimethylammoniobutyraldehyde dehydrogenase (EC 1.2.1.47), Aldh9a1 (Q9JLJ3). Source: Molecular and biochemical characterization of rat gamma-trimethylaminobutyraldehyde dehydrogenase and evidence for the involvement of human aldehyde dehydrogenase 9 in carnitine biosynthesis (PMID 10702312).
  forward direction; tissue liver; rate law Michaelis-Menten; recombinant; pH 9, 37 °C; concentration(NAD+) 0.0005 M, Km(4-Trimethylammoniobutanoate) 2.6e-06 M

Reaction: NAD+ + H2O + 4-Trimethylammoniobutanal <-> NADH + H+ + 4-Trimethylammoniobutanoate (SABIO-RK)
Pathways: Lysine degradation; Metabolic pathways
KEGG Reaction: R03283
MetaNetX Reaction: MNXR104876
Rhea Reaction: 17986
MetaCyc Reaction: 1.2.1.47-RXN